MetaCyc pathway class: O-Antigen Biosynthesis

ModelSEED biochemistry holds 16 reactions in this class.

Broader classes: Lipopolysaccharide Biosynthesis; Cell Structure Biosynthesis; Glycan Pathways

Pathways whose reactions all fall in this class (3):
- β-D-galactosaminyl-(1→3)-N-acetyl-α-D-galactosamine biosynthesis (4 reactions)
- Escherichia coli serotype O86 O-antigen biosynthesis (7 reactions)
- Escherichia coli serotype O9a O-antigen biosynthesis (10 reactions)